Automatic matches of the figure's words to Homo sapiens gene names (unchecked): RDH8, ATR, RPE

Caption: Lipofuscin and drusen in the RPE. A, Generation of lipofuscin bisretinoids in the RPE. Absorption of a photon of light by 11-cis-retinal results in its isomerization to all-trans-retinal. This all-trans-retinal reacts with phosphatidylethanolamine (PE) in the photoreceptor outer segment disc membrane to form a Schiff base adduct, N-retinylidene-PE (NRPE). The ATP-binding cassette transporter A4 (ABCA4) transports NRPE across the lipid bilayer to the cytoplasmic side, where it is hydrolyzed to release all-trans-retinal, which is then reduced to all-trans-retinol by retinol dehydrogenases like RDH8 in the photoreceptor cytosol. Both the all-trans and 11-cis isomers of NRPE are substrates of ABCA4, which limits the levels of reactive aldehydes in the photoreceptor disc membranes. When ABCA4 is nonfunctional, as in Stargardt disease, NRPE can react irreversibly with a second molecule of all-trans-retinal to form bisretinoids such as A2E. The precursor, A2PE, is formed from two molecules of all-trans-retinal and one molecule of phosphatidylethanolamine. B, Upon outer segment phagocytosis, phospholipase D in RPE lysosomes hydrolyzes A2PE to generate phosphatidic acid and A2E. In contrast to the well-characterized pathway that leads to lipofuscin accumulation in the RPE, mechanisms involved in the formation of sub-RPE and sub-retinal drusen remain to be understood.
Paper: Complement activation, lipid metabolism, and mitochondrial injury: Converging pathways in age-related macular degeneration. Li Xuan Tan, et al. Redox Biol. 2020 Oct;37:101781. PMC7767764, F1
Pathway figure: Lipofuscin and drusen in the RPE
